Caption: Molecular mechanisms of BCR internalization. Clathrin-mediated endocytosis (green). Following BCR antigen binding, clathrin is recruited to BCR-antigen clusters, binding ITAM residues in the cytoplasmic tails of Igα and Igβ. Clathrin polymerization induces membrane-curvature and formation of CCPs. CCPs invaginate before scission from the PM mediated by dynamin, forming a CCV. CCVs containing BCR-antigen complexes fuse with late endosomes for antigen processing and subsequent presentation. Phagocytosis (blue). BCR binding to large, particulate antigens can induce local actin rearrangements, driving membrane protrusion to form a large membrane invagination. Once internalized in phagosomes, the membrane vesicle undergoes fusion events in parallel with other endocytic processes. Fast endophilin-mediated endocytosis (yellow). Within endophilin-primed membrane patches, BCR antigen binding results in endophilin-mediated membrane curvature with subsequent dynamin scission to form an intracellular vesicle. This pathway is specific for ligand-triggered, signaling receptors. Caveolin-dependent endocytosis (pink). Caveolin-1 controls the distribution of surface BCR into lipid rafts. Its role in antigen-mediated BCR internalization requires further investigation. Created with BioRender.com.
Paper: The Ins and Outs of Antigen Uptake in B cells. Adam Nathan McShane, et al. Front Immunol. 2022;13:892169. PMC9097226, F1
Pathway figure: Ins and Outs of Antigen Uptake in B cells
